Regulon: BkdR regulon
Organism: Geobacillus kaustophilus HTA426
Source: RegPrecise 3
Regulator type: Transcription factor
Regulation mode: activator
Size: 8 genes in 2 operons
Method: comparative genomics reconstruction; positions are relative to the first gene's start codon
Biological process: Branched-chain amino acid degradation
Regulator family: Fis
Regulator locus tag: GK2383
Regulog: BkdR - Bacillales

Regulated operons:
Operon ptb-bcd-buk-lpdV-bkdAA-bkdAB-bkdB
  Site: TGCAATAATTTGCG at -148 (score 5.2)
  ptb (GK2382): Phosphate butyryltransferase (EC 2.3.1.19)
  bcd (GK2381): Leucine dehydrogenase (EC 1.4.1.9)
  buk (GK2380): Butyrate kinase (EC 2.7.2.7)
  lpdV (GK2379): Branched-chain alpha-keto acid dehydrogenase E3 subunit (dihydrolipoamide dehydrogenase)
  bkdAA (GK2378): Branched-chain alpha-keto acid dehydrogenase E1 subunit (2-oxoisovalerate dehydrogenase alpha subunit)
  bkdAB (GK2377): Branched-chain alpha-keto acid dehydrogenase E1 subunit (2-oxoisovalerate dehydrogenase beta subunit)
  bkdB (GK2376): Branched-chain alpha-keto acid dehydrogenase E2 subunit (lipoamide acyltransferase)
Operon bkdR
  Site: TGCAAAAATTGGCA at -38 (score 4.7)
  bkdR (GK2383): Transcriptional regulator of isoleucine and valine utilization, Fis family
